Organism: Streptococcus dysgalactiae subsp. equisimilis GGS_124
Source: RegPrecise 3
Regulator type: RNA regulatory element
Size: 2 genes in 1 operons
Method: comparative genomics reconstruction; positions are relative to the first gene's start codon

Regulated operons:
- pheS-pheT. Element: AATAAGTGTCTATGA... at -220 (score 49.8). Genes: pheS (SDEG_0733): Phenylalanyl-tRNA synthetase alpha chain (EC 6.1.1.20); pheT (SDEG_0734): Phenylalanyl-tRNA synthetase beta chain (EC 6.1.1.20).

Regulon: T-box(Phe) regulon
Biological process: Amino acid metabolism
Effector: Phe-tRNA
Regulator family: RF00230
Regulog: T-box(Phe) - Streptococcaceae
